Causal activity model. Organism: Xenopus laevis.

1. activity of fto.L [PMID 33761320]
   is causally upstream of or within motile cilium assembly [PMID 33761320]

Gene products: fto.L

Model: XB-ART-57939: [RNA demethylation by FTO stabilizes the FOXJ1 mRNA for proper motile ciliogenesis.] PMID:33761320.